RNA polymerase I-specific transcription initiation factor RRN11
KEGG ortholog K15222
Symbol: RRN11

[Functional classification]
- KEGG Orthology (KO) > Brite Hierarchies > Protein families: genetic information processing > Transcription machinery
- Transcription machinery > Eukaryotic type > RNA polymerase I system > Other transcription-related factors > Transcription initiation factors

[Genes in model organisms]
- Saccharomyces cerevisiae (budding yeast): RRN11
- Schizosaccharomyces pombe (fission yeast): rrn11

[References]
- Lalo D et al. RRN11 encodes the third subunit of the complex containing Rrn6p and Rrn7p that is essential for the initiation of rDNA transcription by yeast RNA polymerase I. J Biol Chem 271:21062-7 (1996) PMID:8702872
- Lin CW et al. A novel 66-kilodalton protein complexes with Rrn6, Rrn7, and TATA-binding protein to promote polymerase I transcription initiation in Saccharomyces cerevisiae. Mol Cell Biol 16:6436-43 (1996) PMID:8887672
